# TNF-TNFRSF1B complex

Organism: Homo sapiens
Source: CORUM
Cell line: HL60 cells
Purification: affinity chromatography technology; reverse phase chromatography
Reference: PMID 2173696

TNF-alpha (TNF) is mainly expressed by activated macrophages, and TNF-beta (LTA; Lymphotoxin-alpha) is produced by activated lymphocytes). Both TNF ligands form a trimeric complex and bind specifically to either the TNF-R1 (TNFRSF1A) or the TNF-R2 (TNFRSF1B) receptor (PMID: 1322675; 2173696; 17636564). The TNF-R2 binding affinity for TNF-alpha is 10-20-fold higher than the affinity of TNF-R1 (PMID: 9099731).

Subunits (2):
- TNF (tumor necrosis factor): Tumor necrosis factor; 3 copies
- TNFRSF1B (TNF receptor superfamily member 1B): Tumor necrosis factor receptor superfamily member 1B; 3 copies

Synonyms: TNF-alpha-TNF-R2 complex; TNF-p75 complex
Functions: tumor necrosis factor receptor superfamily complex; tumor necrosis factor receptor activity; tumor necrosis factor-mediated signaling pathway; response to tumor necrosis factor
Drugs: Infliximab (PMID: 15013927), adalimumab, golimumab (PMID: 29575262), certolizumab, and ozoralizumab are antibody variants that bind TNF and prevent its binding to the two TNF receptors TNF-R1 (TNFRSF1A) or TNF-R2 (TNFRSF1B) to block TNF signaling (PMID: 37542139; 19188093; 17636564). Etanercept, a fusion protein comprising the ectodomain of TNF-R2 and the Fc protein of a human IgG1 antibody, binds TNF, lymphotoxin alpha and lymphotoxin alpha2beta heterotrimers to block TNF signaling (PMID: 37542139; 19188093).
